telomeres telomerase cellular aging and immortality
Signed pathway graph from BioCarta. Organism: Homo sapiens.

AKT1 activates or gives rise to (+) TERT(+1)/TEP1/hTR RNA
Aplysiatoxin activates or gives rise to (+) PRKCA
BCL2 activates or gives rise to (+) TERT transcription factors
E6 activates or gives rise to (+) TERT transcription factors
KRAS activates or gives rise to (+) TERT transcription factors
MYC activates or gives rise to (+) TERT transcription factors
TERT transcription factors activates transcription of (+) TERT
PMA activates or gives rise to (+) PRKCA
POLR2A activates transcription of (+) TERT
PPP2R5D activates or gives rise to (+) TERT/TEP1/hTR RNA
Tamoxifen inhibits (-) PRKCA
Teleocidin activates or gives rise to (+) PRKCA
mezerein activates or gives rise to (+) PRKCA
PRKCA activates or gives rise to (+) TERT(+)/TEP1/hTR RNA
p53/RB represses transcription of (-) TERT
TERT(+)/TEP1/hTR RNA activates or gives rise to (+) TERT/TEP1/hTR RNA; TERT(+1)/TEP1/hTR RNA
TERT(+1)/hTR RNA is a complex of TNKS, TERT(+1)/TEP1/hTR RNA
TEP1 is released or formed from TERT(+1)/TEP1/hTR RNA
TERT/TEP1/hTR RNA is a complex of hTR RNA, TEP1, TERT
TERT/TEP1/hTR RNA activates or gives rise to (+) TERT(+)/TEP1/hTR RNA
TERT(+1)/hTR RNA/KU/TRF1 is a complex of TERF1, KU, TERT(+1)/hTR RNA
TERT(+1)/hTR RNA/KU is a complex of TNKS, TERT(+1)/hTR RNA/KU/TRF1
TERF1 is released or formed from TERT(+1)/hTR RNA/KU/TRF1

Genes (11): AKT1, BCL2, KRAS, MYC, POLR2A, PPP2R5D, PRKCA, TEP1, TERF1, TERT, TNKS